1,2-dioctanoyl-3-O-[alpha-D-galactosyl-(1->6)-beta-D-galactosyl]-sn-glycerol (cpd41662) in ModelSEED biochemistry

formula C31H56O15, charge 0; SMILES CCCCCCCC(=O)OC[C@H](CO[C@@H]1O[C@H](CO[C@H]2O[C@H](CO)[C@H](O)[C@H](O)[C@H]2O)[C@H](O)[C@H](O)[C@H]1O)OC(=O)CCCCCCC; InChIKey VJRNLEJCPYFBMF-RXODWZMSSA-N

Synonyms: (2S)-3-[(6-O-alpha-D-galactopyranosyl-beta-D-galactopyranosyl)oxy]propane-1,2-diyl dioctanoate; 3-O-(6-O-alpha-D-galactopyranosyl-beta-D-galactopyranosyl)-1,2-dioctanoyl-sn-glycerol; 3-O-(6-O-alpha-D-galactosyl-beta-D-galactosyl)-1,2-dioctanoyl-sn-glycerol; 3-[alpha-D-Gal-(1->6)-beta-D-Gal]-1,2-dioctanoyl-sn-glycerol

ChEBI 90457

Consumed in:
- H2O + 1,2-dioctanoyl-3-O-[alpha-D-galactosyl-(1->6)-beta-D-galactosyl]-sn-glycerol => H+ + octanoate + 2-octanoyl-3-O-[alpha-D-galactosyl-(1->6)-beta-D-galactosyl]-sn-glycerol (rxn52627)
- H2O + 1,2-dioctanoyl-3-O-[alpha-D-galactosyl-(1->6)-beta-D-galactosyl]-sn-glycerol <=> H+ + octanoate + octanoyl-3-O-[alpha-D-galactosyl-(1->6)-beta-D-galactosyl]-sn-glycerol (rxn52675)